Source: MetaCyc pathway diagram

Processes:
1. an L-1-phosphatidyl-sn-glycerol + H2O => H+ + sn-glycerol 3-phosphate + a 1,2-diacyl-sn-glycerol
   catalysed by: YPL206C

Pathway name: phosphatidylglycerol degradation

Identifier: PWY-7366
